MNXR197399: reaction in the MetaNetX namespace

Reaction: deoxynogalonate (MNXM1372578) = 7,9,12-Decaketide intermediate 3 (MNXM8205)
Not balanced or not checked.

The same reaction in each source database:
- KEGG R09325: 7,9,12-Decaketide intermediate 3 <=> Deoxynogalonate
